MNXR110799: S-(2,2-dichloro-1-hydroxy)ethyl-glutathione 2,2-dichloroacetaldehyde-lyase (glutathione-forming)

Reaction: S-(2,2-Dichloro-1-hydroxy)ethyl glutathione (MNXM1101884) = H(+) (MNXM1) + glutathione (MNXM490899) + 2,2-Dichloroacetaldehyde (MNXM5432)
Mass and charge balanced.
Compounds:
- S-(2,2-Dichloro-1-hydroxy)ethyl glutathione (MNXM1101884; chebi:34958), C12H19Cl2N3O7S, charge 0, SMILES N[C@@H](CCC(=O)N[C@@H](CSC(O)C(Cl)Cl)C(=O)NCC(=O)O)C(=O)O
- H(+) (MNXM1; mnx:PROTON), H, charge 1, SMILES [H+]
- glutathione (MNXM490899; chebi:57925), C10H16N3O6S, charge -1, SMILES [NH3+][C@@H](CCC(=O)N[C@@H](CS)C(=O)NCC(=O)[O-])C(=O)[O-]
- 2,2-Dichloroacetaldehyde (MNXM5432; chebi:34214), C2H2Cl2O, charge 0, SMILES O=CC(Cl)Cl
EC numbers: 2.5.1.18 (glutathione transferase)

The same reaction in each source database:
- KEGG R07091 (S-(2,2-dichloro-1-hydroxy)ethyl-glutathione 2,2-dichloroacetaldehyde-lyase (glutathione-forming)): 2,2-Dichloroacetaldehyde + Glutathione <=> S-(2,2-Dichloro-1-hydroxy)ethyl glutathione
- ModelSEED rxn04894 (S-(2,2-dichloro-1-hydroxy)ethyl-glutathione 2,2-dichloroacetaldehyde-lyase (glutathione-forming); 2,2-Dichloroacetaldehyde:glutathione R-transferase; R07091): GSH + 2,2-Dichloroacetaldehyde = S-(2,2-Dichloro-1-hydroxy)ethyl glutathione
- VMH HMR_7089: h + Reduced glutathione + 2,2-Dichloroacetaldehyde => S-(2,2-Dichloro-1-Hydroxy)Ethyl Glutathione
